Ligand: JNK inhibitor IX
Type: synthetic organic

Targets:
mitogen-activated protein kinase 10 [MAPK10] (inhibitor, inhibition; pIC50 6.7; human)
mitogen-activated protein kinase 9 [MAPK9] (inhibitor, inhibition; pIC50 6.5; human; PMID 17194588)